Relations of Homo sapiens FHIP2B in PhosphoSitePlus, through Pathway Commons

FHIP2B has its phosphorylation controlled by PRKACA [PMID 25900241].